(2E)-octenedioyl-CoA (cpd40697) in ModelSEED biochemistry

formula C29H41N7O19P3S, charge -5; SMILES CC(C)(COP(=O)([O-])OP(=O)([O-])OC[C@H]1O[C@@H](n2cnc3c(N)ncnc32)[C@H](O)[C@@H]1OP(=O)([O-])[O-])[C@@H](O)C(=O)NCCC(=O)NCCSC(=O)/C=C/CCCCC(=O)[O-]; InChIKey UUCJVAJRAMBJMP-WBKFOJBMSA-I

Synonyms: 3'-phosphonatoadenosine 5'-{3-[(3R)-4-({3-[(2-{[(2E)-7-carboxylatohept-2-enoyl]sulfanyl}ethyl)amino]-3-oxopropyl}amino)-3-hydroxy-2,2-dimethyl-4-oxobutyl] diphosphate}; trans-2-octenedioyl-coenzyme A(5-)

ChEBI 76330

Formed in:
- O2 + octanedioyl-CoA => H2O2 + (2E)-octenedioyl-CoA (rxn49516)
Consumed in:
- H2O + (2E)-octenedioyl-CoA <=> (3S)-hydroxyoctanedioyl-CoA (rxn49485)